1-hexadecanoyl-sn-glycero-3-phosphoethanolamine + H2O = sn-glycero-3-phosphoethanolamine + hexadecanoate + H(+)
Rhea reaction RHEA:40891

Left side:
- 1-hexadecanoyl-sn-glycero-3-phosphoethanolamine [1-hexadecanoyl-sn-glycero-3-phosphoethanolamine zwitterion]: CHEBI:73004; formula C21H44NO7P, charge 0; SMILES CCCCCCCCCCCCCCCC(=O)OC[C@@H](O)COP(=O)([O-])OCC[NH3+]
- H2O [water]: CHEBI:15377; formula H2O, charge 0; SMILES O
Right side:
- sn-glycero-3-phosphoethanolamine [2-ammonioethyl (2R)-2,3-dihydroxypropyl phosphate zwitterion]: CHEBI:143890; formula C5H14NO6P, charge 0; SMILES [NH3+]CCOP(=O)([O-])OC[C@H](O)CO
- hexadecanoate: CHEBI:7896; formula C16H31O2, charge -1; SMILES CCCCCCCCCCCCCCCC(=O)[O-]
- H(+) [hydron]: CHEBI:15378; formula H, charge 1; SMILES [H+]
Reaction SMILES (left to right): CCCCCCCCCCCCCCCC(=O)OC[C@@H](O)COP(=O)([O-])OCC[NH3+].[H]O[H]>>[NH3+]CCOP(=O)([O-])OC[C@H](O)CO.CCCCCCCCCCCCCCCC(=O)[O-].[H+]
Status: approved, chemically balanced.
Specific form of: a 1-acyl-sn-glycero-3-phosphoethanolamine + H2O = sn-glycero-3-phosphoethanolamine + a fatty acid + H(+) (RHEA:32967)

Enzymes curated in Swiss-Prot (4 proteins, 4 organisms):
- Rattus norvegicus (Rat): Aspg, 60 kDa lysophospholipase (O88202; physiological direction left-to-right; experimental; PMID:8119970)
- Saccharomyces cerevisiae (strain ATCC 204508 / S288c) (Baker's yeast): PLB2, Lysophospholipase 2 (Q03674; physiological direction left-to-right; experimental; PMID:10231538)
- Homo sapiens (Human): ASPG, 60 kDa lysophospholipase (Q86U10; physiological direction left-to-right; by similarity)
- Mus musculus (Mouse): Aspg, 60 kDa lysophospholipase (A0JNU3; physiological direction left-to-right; by similarity)

Literature: PMID:10231538, PMID:8119970
